Pathway: dUMP biosynthesis
Organism: Actinobacillus succinogenes (strain ATCC 55618 / DSM 22257 / CCUG 43843 / 130Z)

Class: Pyrimidine metabolism

Sub-pathway: dUMP from dCTP (dUTP route)
Step 1 of 2: dCTP deaminase, gene dcd (Asuc_0872), UniProt A6VMP5, EC 3.5.4.13
  dCTP + H2O + H(+) = dUTP + NH4(+) [RHEA:22680]
  Function: Catalyzes the deamination of dCTP to dUTP.
  Evidence for the pathway: by sequence model
Step 2 of 2: Deoxyuridine 5'-triphosphate nucleotidohydrolase, gene dut (Asuc_0011), UniProt A6VK96, EC 3.6.1.23
  dUTP + H2O = dUMP + diphosphate + H(+) [RHEA:10248]
  Cofactors: Mg(2+)
  Evidence for the pathway: by sequence model
